Regulon: LldR regulon
Species: Burkholderia xenovorans LB400
Database: RegPrecise 3
Biological process: Lactate utilization
Effector: L-lactate
Regulator family: GntR/Others
Regulator locus tag: Bxe_A4447, Bxe_B1175
Regulog: LldR - Burkholderia
Regulator type: Transcription factor
Regulation mode: repressor
Size: 4 genes in 2 operons
Method: comparative genomics reconstruction; positions are relative to the first gene's start codon

Regulated operons:
Operon lldE-lldF-lldG
  Site: TCTTGGTCAGACCAACC at -161 (score 4.3)
  lldE (Bxe_B1176): L-lactate dehydrogenase, Fe-S oxidoreductase subunit LldE
  lldF (Bxe_B1177): L-lactate dehydrogenase, Iron-sulfur cluster-binding subunit LldF
  lldG (Bxe_B1178): L-lactate dehydrogenase, subunit LldG
Operon lldR
  Site: AATTGGTCTGACTACTT at -47 (score 5.1)
  lldR (Bxe_A4447): Lactate-responsive regulator LldR, GntR family
